Reaction: CO2 + methylamine + 2-isopropoxyphenol = H(+) + propoxur + H2O
Mass and charge balanced.

The same reaction in each source database:
- MetaCyc: propoxur + H2O + H+ => 2-isopropoxyphenol + methylamine + CO2

Names: N-methylcarbamate hydrolase
EC numbers: 3.5.1.137 (N-methylcarbamate hydrolase)
Source identifiers: MetaCyc RXN-22493
MetaNetX MNXR199347
